T-box(Val) regulon
Streptococcus equi subsp. zooepidemicus MGCS10565, RegPrecise 3

Biological process: Amino acid metabolism
Effector: Val-tRNA
Regulator family: RF00230
Regulog: T-box(Val) - Streptococcaceae
Regulator type: RNA regulatory element
Size: 3 genes in 1 operons
Method: comparative genomics reconstruction; positions are relative to the first gene's start codon

Regulated operons:
- Sez_1484-SP_0567-valS. Element: AGCAAATTCAGAGGT... at -218 (score 41.9). Genes: Sez_1484: acetyltransferase, GNAT family; SP_0567 (Sez_1483): Shikimate kinase; valS (Sez_1482): Valyl-tRNA synthetase (EC 6.1.1.9).
